cholesterol(in) + ATP + H2O = cholesterol(out) + ADP + phosphate + H(+)
Rhea reaction RHEA:39051

Participants:
- cholesterol (inside): CHEBI:16113; formula C27H46O, charge 0; SMILES CC(C)CCC[C@@H](C)[C@H]1CC[C@H]2[C@@H]3CC=C4C[C@@H](O)CC[C@]4(C)[C@H]3CC[C@]12C
- ATP [ATP(4−)]: CHEBI:30616; formula C10H12N5O13P3, charge -4; SMILES Nc1ncnc2c1ncn2[C@@H]1O[C@H](COP(=O)([O-])OP(=O)([O-])OP(=O)([O-])[O-])[C@@H](O)[C@H]1O
- H2O [water]: CHEBI:15377; formula H2O, charge 0; SMILES O
- cholesterol (outside): CHEBI:16113; formula C27H46O, charge 0; SMILES CC(C)CCC[C@@H](C)[C@H]1CC[C@H]2[C@@H]3CC=C4C[C@@H](O)CC[C@]4(C)[C@H]3CC[C@]12C
- ADP [ADP(3−)]: CHEBI:456216; formula C10H12N5O10P2, charge -3; SMILES Nc1ncnc2c1ncn2[C@@H]1O[C@H](COP(=O)([O-])OP(=O)([O-])[O-])[C@@H](O)[C@H]1O
- phosphate [hydrogenphosphate]: CHEBI:43474; formula HO4P, charge -2; SMILES O=P([O-])([O-])O
- H(+) [hydron]: CHEBI:15378; formula H, charge 1; SMILES [H+]
Reaction SMILES (left to right): [H][C@@]12C/C=C3/C[C@@H](O)CC[C@]3(C)[C@@]1([H])CC[C@@]1(C)[C@@]2([H])CC[C@]1([H])[C@H](C)CCCC(C)C.NC1=NC=NC2=C1N=CN2[C@@H]1O[C@H](COP(=O)([O-])OP(=O)([O-])OP(=O)([O-])[O-])[C@@H](O)[C@H]1O.[H]O[H]>>[H][C@@]12C/C=C3/C[C@@H](O)CC[C@]3(C)[C@@]1([H])CC[C@@]1(C)[C@@]2([H])CC[C@]1([H])[C@H](C)CCCC(C)C.NC1=NC=NC2=C1N=CN2[C@@H]1O[C@H](COP(=O)([O-])OP(=O)([O-])[O-])[C@@H](O)[C@H]1O.O=P([O-])([O-])O.[H+]
Status: approved, transport across a membrane, chemically balanced.

Enzymes curated in Swiss-Prot (26 proteins, 3 organisms):
- Homo sapiens (Human): ABCA8, ABC-type organic anion transporter ABCA8 (O94911; physiological direction left-to-right; experimental; PMID:23560799, PMID:28882873, PMID:29300488); ABCA1, Phospholipid-transporting ATPase ABCA1 (O95477; physiological direction left-to-right; experimental; PMID:35974019, PMID:10533863, PMID:14754908, PMID:24097981); ABCG1, ATP-binding cassette sub-family G member 1 (P45844; physiological direction left-to-right; experimental; PMID:16702602, PMID:24576892, PMID:17408620); ABCA13, ATP-binding cassette sub-family A member 13 (Q86UQ4; by similarity); ABCA5, Cholesterol transporter ABCA5 (Q8WWZ7; physiological direction left-to-right; curator inference; PMID:25125465); ABCA3, Phospholipid-transporting ATPase ABCA3 (Q99758; physiological direction left-to-right; experimental; PMID:25817392); ABCG4, ATP-binding cassette sub-family G member 4 (Q9H172; physiological direction left-to-right; experimental; PMID:33141061); ABCG8, ATP-binding cassette sub-family G member 8 (Q9H221; physiological direction left-to-right; by similarity); ABCG5, ATP-binding cassette sub-family G member 5 (Q9H222; physiological direction left-to-right; by similarity)
- Mus musculus (Mouse): Abca17, ATP-binding cassette sub-family A member 17 (E9PX95; physiological direction left-to-right; curator inference; PMID:22237709); Abca1, Phospholipid-transporting ATPase ABCA1 (P41233; physiological direction left-to-right; by similarity); Abca13, ATP-binding cassette sub-family A member 13 (Q5SSE9; curator inference; PMID:33478937); Abcg1, ATP-binding cassette sub-family G member 1 (Q64343; by similarity); Abca8b, ABC-type organic anion transporter ABCA8B (Q8K440; physiological direction left-to-right; by similarity); Abca8a, ABC-type organic anion transporter ABCA8A (Q8K442; physiological direction left-to-right; by similarity); Abca5, Cholesterol transporter ABCA5 (Q8K448; physiological direction left-to-right; curator inference; PMID:25125465, PMID:32687853); Abca3, Phospholipid-transporting ATPase ABCA3 (Q8R420; physiological direction left-to-right; by similarity); Abcg4, ATP-binding cassette subfamily G member 4 (Q91WA9; physiological direction left-to-right; experimental; PMID:15210959, PMID:17916878, PMID:18039927); Abcg5, ATP-binding cassette sub-family G member 5 (Q99PE8; physiological direction left-to-right; experimental; PMID:16867993); Abcg8, ATP-binding cassette sub-family G member 8 (Q9DBM0; physiological direction left-to-right; experimental; PMID:16867993)
- Rattus norvegicus (Rat): Abca3, Phospholipid-transporting ATPase ABCA3 (A0A0G2K1Q8; physiological direction left-to-right; by similarity); Abcg4, ATP-binding cassette subfamily G member 4 (D3ZCM3; physiological direction left-to-right; by similarity); Abca17, ATP-binding cassette sub-family A member 17 (E9PU17; physiological direction left-to-right; by similarity); Abcg8, ATP-binding cassette sub-family G member 8 (P58428; by similarity); Abca5, Cholesterol transporter ABCA5 (Q8CF82; physiological direction left-to-right; by similarity); Abcg5, ATP-binding cassette sub-family G member 5 (Q99PE7; physiological direction left-to-right; by similarity)

Literature: PMID:16867993, PMID:16702602
